Caption: ROCK1 and ROCK2 may play role in several processes involved in NASH pathogenesis. In hepatocytes, lipotoxicity leads to cleavage-mediate ROCK1 kinase activation, which, in turn, promotes release of extracellular vesicles. Endocannabinoids increased upon high-fat diet stimulate endocannabinoid receptor on hepatocytes, leading to ROCK1 activation and subsequent inhibition of 5’ AMP-activated protein kinase (AMPK), which results in stimulation of the sterol regulatory element-binding transcription factor 1 (SREBP1c)-mediated lipogenic pathway. ROCK isoforms in myeloid cells may be involved in cytokine production and cell migration, as treatment with ROCK1/2 inhibitors prevents these processes. In hepatic stellate cells, ROCK activation has been reported during cell activation, migration and contraction.
Paper: Nonalcoholic Steatohepatitis Promoting Kinases. Samar H. Ibrahim, et al. Semin Liver Dis. ;40(4):346-357. PMC7728626, F5
Pathway figure: Rho-associated protein kinase (ROCK):
